GAA
Organism: Homo sapiens

Complexes listed under this subunit:
- GAA x2 [PDB; PDB:8cb6, PDB:8cb1, PDB:7p2z]